Pathway: xylan degradation
Organism: Caldicellulosiruptor sp. (strain Rt8B.4)

Class: Glycan degradation

Member: Endo-1,4-beta-xylanase A, gene xynA, UniProt P40944, EC 3.2.1.8
  Endohydrolysis of (1->4)-beta-D-xylosidic linkages in xylans.
